RPL11: innate immunity interactions
Curated in InnateDB. Organism: Homo sapiens.

- Complex of 9 interactors (physical association). anti bait coimmunoprecipitation, epithelial cell, cervical cancer cell line, PMID 19417104
- EED interacts with RPL11 (physical association). anti bait coimmunoprecipitation, epithelial cell, prostate gland, PMID 24457600; affinity chromatography technology, PMID 24457600